Cav3 (MGI:MGI:107570)
GO-CAM causal activity model. Organism: Mus musculus.

Annotated activities:
- Cav3 has alpha-tubulin binding [PMID 14517320]
- Cav3 acts causally upstream of or within negative regulation of MAPK cascade [PMID 12138167]
- Cav3 acts causally upstream of or within myoblast fusion (occurs in skeletal muscle tissue) [PMID 14517320]
- Cav3 acts causally upstream of or within intracellular protein localization (occurs in skeletal muscle tissue; occurs in cell of skeletal muscle; primary input Src) [PMID 14600260]
- Cav3 acts causally upstream of or within cytoplasmic microtubule organization (occurs in myotube; occurs in skeletal muscle tissue) [PMID 14517320]
- Cav3 acts causally upstream of or within nucleus localization (occurs in myotube) [PMID 19535499]
- Cav3 acts causally upstream of or within negative regulation of nitric-oxide synthase activity [PMID 11159934]
- Cav3 acts causally upstream of or within endocytosis (occurs in skeletal muscle tissue; occurs in cell of skeletal muscle) [PMID 14600260]
- Cav3 acts causally upstream of or within intracellular protein localization (primary input Kcna5) [PMID 15277200]
- Cav3 acts causally upstream of or within caveola assembly [GO_REF:0000008]
- Cav3 acts causally upstream of or within intracellular protein localization (occurs in cell of skeletal muscle; occurs in skeletal muscle tissue; primary input Sgca) [PMID 11259414]
- Cav3 acts causally upstream of or within protein localization to plasma membrane (occurs in cell of skeletal muscle; primary input Prkcz) [PMID 16455755]
- Cav3 acts causally upstream of or within actin filament organization (occurs in early embryonic cell (metazoa); occurs in skeletal muscle tissue) [PMID 14517320]
- Cav3 acts causally upstream of or within plasma membrane repair (occurs in skeletal muscle tissue; occurs in cell of skeletal muscle) [PMID 19380584]
- Cav3 acts causally upstream of or within intracellular protein localization (occurs in skeletal muscle tissue; occurs in cell of skeletal muscle; primary input Dag1) [PMID 11259414]
- Cav3 acts causally upstream of or within regulation of branching involved in mammary gland duct morphogenesis [PMID 19164602]
- Cav3 acts causally upstream of or within actin filament organization (occurs in skeletal muscle tissue; occurs in myotube) [PMID 14517320]
- Cav3 acts causally upstream of or within heart trabecula formation [PMID 19535499]
- Cav3 acts causally upstream of or within negative regulation of protein kinase activity (input Src) [PMID 14600260]
- Cav3 acts causally upstream of or within regulation of calcium ion transport [PMID 16648270]
- Cav3 acts causally upstream of or within protein localization to plasma membrane (occurs in cell of skeletal muscle; occurs in skeletal muscle tissue) [PMID 19380584]
- Cav3 acts causally upstream of or within intracellular protein localization (occurs in cardiac muscle cell; occurs in cardiac muscle tissue; primary input Sgca) [PMID 12138167]
- Cav3 acts causally upstream of or within regulation of p38MAPK cascade [PMID 21182936]
- Cav3 acts causally upstream of or within regulation of phosphatidylinositol 3-kinase/protein kinase B signal transduction [PMID 21182936]
- Cav3 acts causally upstream of or within regulation of membrane potential [PMID 15277200]
- Cav3 acts causally upstream of or within triglyceride metabolic process (occurs in skeletal muscle tissue) [PMID 15314230]
- Cav3 acts causally upstream of or within myotube differentiation [PMID 21182936]
- Cav3 acts causally upstream of or within cholesterol homeostasis [PMID 15314230]
- Cav3 acts causally upstream of or within protein localization to plasma membrane (occurs in cell of skeletal muscle; primary input Flot1) [PMID 16455755]
- Cav3 acts causally upstream of or within negative regulation of cardiac muscle hypertrophy [PMID 18552160]
- Cav3 acts causally upstream of or within glucose homeostasis [PMID 15314230]
- Cav3 acts causally upstream of or within positive regulation of myotube differentiation [PMID 14517320]
- Cav3 acts causally upstream of or within regulation of nerve growth factor receptor activity [GO_REF:0000008]
- Cav3 acts causally upstream of or within intracellular protein localization (occurs in cell of skeletal muscle; occurs in skeletal muscle tissue; primary input Dmd) [PMID 11259414]
- Cav3 acts causally upstream of or within intracellular protein localization (occurs in skeletal muscle tissue; occurs in cell of skeletal muscle; primary input Ryr1) [PMID 11259414]
- Cav3 acts causally upstream of or within negative regulation of calcium ion transport [GO_REF:0000008, PMID 21084288]
- Cav3 acts causally upstream of or within endocytosis [PMID 10373486]
- Cav3 acts causally upstream of or within caveola assembly (occurs in cardiac muscle cell; occurs in heart) [PMID 18054955]
- Cav3 acts causally upstream of or within cardiac muscle cell development (occurs in heart ventricle; results in development of cardiac muscle cell) [PMID 19535499]
- Cav3 acts causally upstream of or within membrane raft organization (occurs in skeletal muscle tissue; occurs in cell of skeletal muscle) [PMID 14600260]
- Cav3 acts causally upstream of or within plasma membrane organization (occurs in cell of skeletal muscle; occurs in skeletal muscle tissue) [PMID 14600260]
- Cav3 acts causally upstream of or within plasma membrane organization (occurs in soleus; occurs in cell of skeletal muscle) [PMID 11115849]
- Cav3 acts causally upstream of or within regulation of signal transduction by receptor internalization [GO_REF:0000008]
- Cav3 acts causally upstream of or within intracellular protein localization [PMID 16319126]
- Cav3 acts causally upstream of or within plasma membrane organization (occurs in heart; occurs in cardiac muscle cell) [PMID 12138167]
- Cav3 acts causally upstream of or within regulation of transforming growth factor beta receptor signaling pathway [PMID 21182936]
- Cav3 has protein binding; input Src [PMID 14600260]
- Cav3 has protein binding; input Dysf; occurs in cell of skeletal muscle; occurs in skeletal muscle tissue [PMID 19380584]
- Cav3 has protein binding; input Dmd [PMID 8663016]
- Cav3 has protein binding; input Dysf [PMID 20405035]
- Cav3 has protein binding; input Cav3 [PMID 10988290]
- Cav3 has protein binding; input Jph2 [PMID 15541368]
- Cav3 has protein binding; input Insr; occurs in cell of skeletal muscle [PMID 16455755]
- Cav3 has protein binding; input Trim72; occurs in cell of skeletal muscle; occurs in skeletal muscle tissue [PMID 19380584]
- Cav3 has protein binding; input Kcna5; occurs in heart ventricle [PMID 15277200]
- Cav3 has protein binding [PMID 10988290]
- Cav3 has protein binding; input Dlg1; occurs in heart ventricle [PMID 15277200]
- Cav3 has transmembrane transporter binding; input Hcn4; occurs in heart [PMID 19238754]
- Cav3 has transmembrane transporter binding; input Cacna1h; occurs in cardiac muscle cell; occurs in ventricle cardiac muscle [PMID 21084288]
- Cav3 has transmembrane transporter binding; input Cacna1g; occurs in cardiac muscle cell; occurs in ventricle cardiac muscle [PMID 21084288]
Other statements:
- Cav3 (located in T-tubule (part of skeletal muscle tissue; part of cell of skeletal muscle)) [PMID 16319126]
- Cav3 (located in T-tubule) [PMID 9008709]
- Cav3 (located in caveola (part of cardiac muscle cell; part of cardiac muscle tissue)) [PMID 9008709]
- Cav3 (located in caveola (part of heart; part of cardiac muscle cell)) [PMID 12138167]
- Cav3 (located in caveola (part of heart; part of muscle cell)) [PMID 16648270]
- Cav3 (located in caveola (part of ventricle cardiac muscle; part of cardiac muscle cell)) [PMID 21084288]
- Cav3 (located in caveola) [GO_REF:0000008]
- Cav3 (located in endoplasmic reticulum) [PMID 22792322]
- Cav3 (located in membrane (part of heart left ventricle)) [PMID 15541368]
- Cav3 (located in membrane (part of heart; part of cardiac muscle cell)) [PMID 21296051]
- Cav3 (located in membrane raft (part of cell of skeletal muscle; part of skeletal musculature)) [PMID 11259414]
- Cav3 (located in membrane) [PMID 10835421]
- Cav3 (located in plasma membrane (part of cell of skeletal muscle; part of skeletal muscle tissue)) [PMID 17200204]
- Cav3 (located in plasma membrane (part of cell of skeletal muscle; part of skeletal musculature)) [PMID 14600260]
- Cav3 (located in plasma membrane) [GO_REF:0000008]
- Cav3 (located in sarcolemma (part of cardiac muscle cell; part of cardiac muscle tissue)) [PMID 12138167]
- Cav3 (located in sarcolemma (part of cardiac muscle cell; part of ventricle cardiac muscle)) [PMID 21084288]
- Cav3 (located in sarcolemma (part of cell of skeletal muscle)) [PMID 16455755]
- Cav3 (located in sarcolemma (part of cell of skeletal muscle; part of skeletal muscle tissue)) [PMID 16319126]
- Cav3 (located in sarcolemma (part of cell of skeletal muscle; part of skeletal musculature)) [PMID 9008709]
- Cav3 (located in sarcolemma (part of quadriceps femoris muscle; part of cell of skeletal muscle)) [PMID 11115849]
- membrane raft organization (occurs in skeletal muscle tissue) [PMID 11259414]
- sarcolemma (part of skeletal musculature) [PMID 8663016]